# Vimseltinib (USAN/INN)
KEGG drug D12238

## Properties
  Formula: C23H25N7O2
  Exact mass: 431.2070
  Mol weight: 431.49

## Efficacy
  Antineoplastic

## Targets
  CSF1R (FMS, CD115)

## Pathways of the targets
  MAPK signaling pathway (hsa04010)
  Cytokine-cytokine receptor interaction (hsa04060)
  PI3K-Akt signaling pathway (hsa04151)
  Osteoclast differentiation (hsa04380)
  Pathways in cancer (hsa05200)

## Interactions
  DDI search

## Classification
  Anatomical Therapeutic Chemical (ATC) classification > L ANTINEOPLASTIC AND IMMUNOMODULATING AGENTS > L01 ANTINEOPLASTIC AGENTS > L01E PROTEIN KINASE INHIBITORS > L01EX Other protein kinase inhibitors > L01EX29 Vimseltinib
  Target-based classification of drugs > Signaling molecules and receptors > Cytokine receptors > CSF and other factor receptors > CSF1R (FMS, CD115)

## Comment
  ATC code: L01EX29
  Chemical structure group: DG03359
  Product (DG03359): D13166<US>

## Cross-references
  CAS: 1628606-05-2
  PubChem: 497620651
  PDB-CCD: Z6V[PDBj]
